MNXR201102: reaction in the MetaNetX namespace

Reaction: 5-cis-10'-apo-lycopenal + (3E,5E)-6,10-dimethylundeca-3,5,9-trien-2-one = 5-cis-lycopene + O2
Mass and charge balanced.
Compounds:
- 5-cis-10'-apo-lycopenal (MNXM1129876; chebi:177906), C27H36O, charge 0, SMILES CC(C)=CCC/C(C)=C\C=C\C(C)=C\C=C\C(C)=C\C=C\C=C(C)\C=C\C=O
- (3E,5E)-6,10-dimethylundeca-3,5,9-trien-2-one (MNXM9061; chebi:67207), C13H20O, charge 0, SMILES CC(=O)/C=C/C=C(\C)CCC=C(C)C
- 5-cis-lycopene (MNXM1364639; chebi:177905), C40H56, charge 0, SMILES CC(C)=CCC/C(C)=C\C=C\C(C)=C\C=C\C(C)=C\C=C\C=C(C)\C=C\C=C(C)\C=C\C=C(/C)CCC=C(C)C
- O2 (MNXM735438; chebi:15379), O2, charge 0, SMILES O=O

The same reaction in each source database:
- Rhea 68444: 5-cis-lycopene + O2 = 5-cis-10'-apo-lycopenal + (3E,5E)-6,10-dimethylundeca-3,5,9-trien-2-one
